Oxld1 (MGI:MGI:1913681)
Organism: Mus musculus
Type: Gene Ontology causal activity model

Annotated activities:
- Oxld1 has no recorded molecular function [no data found: GO_REF:0000015]
- Oxld1 has no recorded biological process [no data found: GO_REF:0000015]
Other statements:
- Oxld1 (located in mitochondrion) [high throughput direct assay: PMID 18614015]